S-Palmitoylprotein (cpd17393) in ModelSEED biochemistry

formula C20H36N2O3R2S, charge 0; SMILES *NC(=O)[C@H](CSC(=O)CCCCCCCCCCCCCCC)NC(*)=O

Synonyms: Protein S-palmitoyl-L-cysteine

KEGG C17202

Formed in:
- Palmitoyl-CoA + Protein L-cysteine <=> CoA + S-Palmitoylprotein (rxn40272, EC 2.3.1.225)
Consumed in:
- H2O + S-Palmitoylprotein <=> H+ + Palmitate + Protein L-cysteine (rxn14027, EC 3.1.2.22)